Antigens, Bacterial (part 1 of 3)
Mus musculus, Comparative Toxicogenomics Database, MeSH D000942

Interactions in context:
- [MYD88 gene mutant form affects the susceptibility to [Antigens, Bacterial co-treated with Ovalbumin]] which affects the expression of ABL1 mRNA (PMID 29067999)
- [Antigens, Bacterial co-treated with Ovalbumin] results in increased expression of ACKR2 mRNA (PMID 29067999)
- MYD88 gene mutant form affects the reaction [[Antigens, Bacterial co-treated with Ovalbumin] results in increased expression of ACKR2 mRNA] (PMID 29067999)
- [Antigens, Bacterial co-treated with Ovalbumin] results in decreased expression of ACKR4 mRNA (PMID 29067999)
- MYD88 gene mutant form affects the reaction [[Antigens, Bacterial co-treated with Ovalbumin] results in decreased expression of ACKR4 mRNA] (PMID 29067999)
- [MYD88 gene mutant form affects the susceptibility to [Antigens, Bacterial co-treated with Ovalbumin]] which affects the expression of ADAL mRNA (PMID 29067999)
- [MYD88 gene mutant form affects the susceptibility to [Antigens, Bacterial co-treated with Ovalbumin]] which affects the expression of ADGRE1 mRNA (PMID 29067999)
- [Antigens, Bacterial co-treated with Ovalbumin] results in decreased expression of ADGRE5 mRNA (PMID 29067999)
- MYD88 gene mutant form affects the reaction [[Antigens, Bacterial co-treated with Ovalbumin] results in decreased expression of ADGRE5 mRNA] (PMID 29067999)
- [Antigens, Bacterial co-treated with Ovalbumin] results in decreased expression of AHR mRNA (PMID 29067999)
- MYD88 gene mutant form affects the reaction [[Antigens, Bacterial co-treated with Ovalbumin] results in decreased expression of AHR mRNA] (PMID 29067999)
- [MYD88 gene mutant form affects the susceptibility to [Antigens, Bacterial co-treated with Ovalbumin]] which affects the expression of ARHGDIB mRNA (PMID 29067999)
- [Antigens, Bacterial co-treated with Ovalbumin] results in decreased expression of ATM mRNA (PMID 29067999)
- MYD88 gene mutant form affects the reaction [[Antigens, Bacterial co-treated with Ovalbumin] results in decreased expression of ATM mRNA] (PMID 29067999)
- [Antigens, Bacterial co-treated with Ovalbumin] results in increased expression of BATF mRNA (PMID 29067999)
- MYD88 gene mutant form affects the reaction [[Antigens, Bacterial co-treated with Ovalbumin] results in increased expression of BATF mRNA] (PMID 29067999)
- [Antigens, Bacterial co-treated with Ovalbumin] results in increased expression of BATF3 mRNA (PMID 29067999)
- MYD88 gene mutant form affects the reaction [[Antigens, Bacterial co-treated with Ovalbumin] results in increased expression of BATF3 mRNA] (PMID 29067999)
- [Antigens, Bacterial co-treated with Ovalbumin] results in increased expression of BCL3 mRNA (PMID 29067999)
- MYD88 gene mutant form affects the reaction [[Antigens, Bacterial co-treated with Ovalbumin] results in increased expression of BCL3 mRNA] (PMID 29067999)
- [Antigens, Bacterial co-treated with Ovalbumin] results in increased expression of BCL6 mRNA (PMID 29067999)
- [Antigens, Bacterial co-treated with Ovalbumin] results in increased expression of BID mRNA (PMID 29067999)
- MYD88 gene mutant form affects the reaction [[Antigens, Bacterial co-treated with Ovalbumin] results in increased expression of BID mRNA] (PMID 29067999)
- [Antigens, Bacterial co-treated with Ovalbumin] results in increased expression of BST1 mRNA (PMID 29067999)
- MYD88 gene mutant form affects the reaction [[Antigens, Bacterial co-treated with Ovalbumin] results in increased expression of BST1 mRNA] (PMID 29067999)
- [MYD88 gene mutant form affects the susceptibility to [Antigens, Bacterial co-treated with Ovalbumin]] which affects the expression of BST2 mRNA (PMID 29067999)
- [MYD88 gene mutant form affects the susceptibility to [Antigens, Bacterial co-treated with Ovalbumin]] which affects the expression of BTLA mRNA (PMID 29067999)
- [Antigens, Bacterial co-treated with Ovalbumin] results in increased expression of C1QBP mRNA (PMID 29067999)
- MYD88 gene mutant form affects the reaction [[Antigens, Bacterial co-treated with Ovalbumin] results in increased expression of C1QBP mRNA] (PMID 29067999)
- [MYD88 gene mutant form affects the susceptibility to [Antigens, Bacterial co-treated with Ovalbumin]] which affects the expression of C2 mRNA (PMID 29067999)
- [Antigens, Bacterial co-treated with Ovalbumin] results in increased expression of C3 mRNA (PMID 29067999)
- MYD88 gene mutant form affects the reaction [[Antigens, Bacterial co-treated with Ovalbumin] results in increased expression of C3 mRNA] (PMID 29067999)
- [Antigens, Bacterial co-treated with Ovalbumin] results in increased expression of C8B mRNA (PMID 29067999)
- [MYD88 gene mutant form affects the susceptibility to [Antigens, Bacterial co-treated with Ovalbumin]] which affects the expression of C8B mRNA (PMID 29067999)
- [MYD88 gene mutant form affects the susceptibility to [Antigens, Bacterial co-treated with Ovalbumin]] which affects the expression of CASP1 mRNA (PMID 29067999)
- [MYD88 gene mutant form affects the susceptibility to [Antigens, Bacterial co-treated with Ovalbumin]] which affects the expression of CASP3 mRNA (PMID 29067999)
- [MYD88 gene mutant form affects the susceptibility to [Antigens, Bacterial co-treated with Ovalbumin]] which affects the expression of CASP8 mRNA (PMID 29067999)
- [Antigens, Bacterial co-treated with Ovalbumin] results in increased expression of CCL11 mRNA (PMID 29067999)
- MYD88 gene mutant form affects the reaction [[Antigens, Bacterial co-treated with Ovalbumin] results in increased expression of CCL11 mRNA] (PMID 29067999)
- [Antigens, Bacterial co-treated with Ovalbumin] results in increased expression of CCL12 mRNA (PMID 29067999)
- MYD88 gene mutant form affects the reaction [[Antigens, Bacterial co-treated with Ovalbumin] results in increased expression of CCL12 mRNA] (PMID 29067999)
- [Antigens, Bacterial co-treated with Ovalbumin] results in increased expression of CCL19 mRNA (PMID 29067999)
- MYD88 gene mutant form affects the reaction [[Antigens, Bacterial co-treated with Ovalbumin] results in increased expression of CCL19 mRNA] (PMID 29067999)
- [Antigens, Bacterial co-treated with Ovalbumin] results in increased expression of CCL2 mRNA (PMID 29067999)
- MYD88 gene mutant form affects the reaction [[Antigens, Bacterial co-treated with Ovalbumin] results in increased expression of CCL2 mRNA] (PMID 29067999)
- [Antigens, Bacterial co-treated with Ovalbumin] results in increased expression of CCL20 mRNA (PMID 29067999)
- MYD88 gene mutant form inhibits the reaction [[Antigens, Bacterial co-treated with Ovalbumin] results in increased expression of CCL20 mRNA] (PMID 29067999)
- [Antigens, Bacterial co-treated with Ovalbumin] results in increased expression of CCL22 mRNA (PMID 29067999)
- MYD88 gene mutant form affects the reaction [[Antigens, Bacterial co-treated with Ovalbumin] results in increased expression of CCL22 mRNA] (PMID 29067999)
- [MYD88 gene mutant form affects the susceptibility to [Antigens, Bacterial co-treated with Ovalbumin]] which affects the expression of CCL24 mRNA (PMID 29067999)
- [Antigens, Bacterial co-treated with Ovalbumin] results in increased expression of CCL3 mRNA (PMID 29067999)
- MYD88 gene mutant form affects the reaction [[Antigens, Bacterial co-treated with Ovalbumin] results in increased expression of CCL3 mRNA] (PMID 29067999)
- [Antigens, Bacterial co-treated with Ovalbumin] results in increased expression of CCL4 mRNA (PMID 29067999)
- MYD88 gene mutant form affects the reaction [[Antigens, Bacterial co-treated with Ovalbumin] results in increased expression of CCL4 mRNA] (PMID 29067999)
- [Antigens, Bacterial co-treated with Ovalbumin] results in increased expression of CCL5 mRNA (PMID 29067999)
- MYD88 gene mutant form affects the reaction [[Antigens, Bacterial co-treated with Ovalbumin] results in increased expression of CCL5 mRNA] (PMID 29067999)
- [Antigens, Bacterial co-treated with Ovalbumin] results in increased expression of CCL6 mRNA (PMID 29067999)
- MYD88 gene mutant form affects the reaction [[Antigens, Bacterial co-treated with Ovalbumin] results in increased expression of CCL6 mRNA] (PMID 29067999)
- [Antigens, Bacterial co-treated with Ovalbumin] results in increased expression of CCL7 mRNA (PMID 29067999)
- MYD88 gene mutant form affects the reaction [[Antigens, Bacterial co-treated with Ovalbumin] results in increased expression of CCL7 mRNA] (PMID 29067999)
- [MYD88 gene mutant form affects the susceptibility to [Antigens, Bacterial co-treated with Ovalbumin]] which affects the expression of CCL8 mRNA (PMID 29067999)
- [Antigens, Bacterial co-treated with Ovalbumin] results in increased expression of CCL9 mRNA (PMID 29067999)
- MYD88 gene mutant form affects the reaction [[Antigens, Bacterial co-treated with Ovalbumin] results in increased expression of CCL9 mRNA] (PMID 29067999)
- [MYD88 gene mutant form affects the susceptibility to [Antigens, Bacterial co-treated with Ovalbumin]] which affects the expression of CCR2 mRNA (PMID 29067999)
- [MYD88 gene mutant form affects the susceptibility to [Antigens, Bacterial co-treated with Ovalbumin]] which affects the expression of CCR5 mRNA (PMID 29067999)
- [Antigens, Bacterial co-treated with Ovalbumin] results in decreased expression of CCR6 mRNA (PMID 29067999)
- [MYD88 gene mutant form affects the susceptibility to [Antigens, Bacterial co-treated with Ovalbumin]] which affects the expression of CCR6 mRNA (PMID 29067999)
- [MYD88 gene mutant form affects the susceptibility to [Antigens, Bacterial co-treated with Ovalbumin]] which affects the expression of CCR7 mRNA (PMID 29067999)
- [Antigens, Bacterial co-treated with Ovalbumin] results in increased expression of CCRL2 mRNA (PMID 29067999)
- MYD88 gene mutant form affects the reaction [[Antigens, Bacterial co-treated with Ovalbumin] results in increased expression of CCRL2 mRNA] (PMID 29067999)
- [Antigens, Bacterial co-treated with Ovalbumin] results in increased expression of CD109 mRNA (PMID 29067999)
- [Antigens, Bacterial co-treated with Ovalbumin] results in increased expression of CD14 mRNA (PMID 29067999)
- MYD88 gene mutant form affects the reaction [[Antigens, Bacterial co-treated with Ovalbumin] results in increased expression of CD14 mRNA] (PMID 29067999)
- [MYD88 gene mutant form affects the susceptibility to [Antigens, Bacterial co-treated with Ovalbumin]] which affects the expression of CD163 mRNA (PMID 29067999)
- [MYD88 gene mutant form affects the susceptibility to [Antigens, Bacterial co-treated with Ovalbumin]] which affects the expression of CD164 mRNA (PMID 29067999)
- [Antigens, Bacterial co-treated with Ovalbumin] results in decreased expression of CD19 mRNA (PMID 29067999)
- MYD88 gene mutant form affects the reaction [[Antigens, Bacterial co-treated with Ovalbumin] results in decreased expression of CD19 mRNA] (PMID 29067999)
- [Antigens, Bacterial co-treated with Ovalbumin] results in decreased expression of CD1D1 mRNA (PMID 29067999)
- MYD88 gene mutant form affects the reaction [[Antigens, Bacterial co-treated with Ovalbumin] results in decreased expression of CD1D1 mRNA] (PMID 29067999)
- [Antigens, Bacterial co-treated with Ovalbumin] results in decreased expression of CD2 mRNA (PMID 29067999)
- MYD88 gene mutant form affects the reaction [[Antigens, Bacterial co-treated with Ovalbumin] results in decreased expression of CD2 mRNA] (PMID 29067999)
- [Antigens, Bacterial co-treated with Ovalbumin] results in decreased expression of CD209G mRNA (PMID 29067999)
- MYD88 gene mutant form affects the reaction [[Antigens, Bacterial co-treated with Ovalbumin] results in decreased expression of CD209G mRNA] (PMID 29067999)
- [MYD88 gene mutant form affects the susceptibility to [Antigens, Bacterial co-treated with Ovalbumin]] which affects the expression of CD22 mRNA (PMID 29067999)
- [Antigens, Bacterial co-treated with Ovalbumin] results in increased expression of CD244 mRNA (PMID 29067999)
- MYD88 gene mutant form affects the reaction [[Antigens, Bacterial co-treated with Ovalbumin] results in increased expression of CD244 mRNA] (PMID 29067999)
- [Antigens, Bacterial co-treated with Ovalbumin] results in increased expression of CD24A mRNA (PMID 29067999)
- MYD88 gene mutant form affects the reaction [[Antigens, Bacterial co-treated with Ovalbumin] results in increased expression of CD24A mRNA] (PMID 29067999)
- [Antigens, Bacterial co-treated with Ovalbumin] results in decreased expression of CD27 mRNA (PMID 29067999)
- MYD88 gene mutant form affects the reaction [[Antigens, Bacterial co-treated with Ovalbumin] results in decreased expression of CD27 mRNA] (PMID 29067999)
- [Antigens, Bacterial co-treated with Ovalbumin] results in increased expression of CD274 mRNA (PMID 29067999)
- MYD88 gene mutant form affects the reaction [[Antigens, Bacterial co-treated with Ovalbumin] results in increased expression of CD274 mRNA] (PMID 29067999)
- [Antigens, Bacterial co-treated with Ovalbumin] results in decreased expression of CD28 mRNA (PMID 29067999)
- [Antigens, Bacterial co-treated with Ovalbumin] results in decreased expression of CD36 mRNA (PMID 29067999)
- MYD88 gene mutant form affects the reaction [[Antigens, Bacterial co-treated with Ovalbumin] results in decreased expression of CD36 mRNA] (PMID 29067999)
- [MYD88 gene mutant form affects the susceptibility to [Antigens, Bacterial co-treated with Ovalbumin]] which affects the expression of CD40 mRNA (PMID 29067999)
- [Antigens, Bacterial co-treated with Ovalbumin] results in increased expression of CD44 mRNA (PMID 29067999)
- MYD88 gene mutant form affects the reaction [[Antigens, Bacterial co-treated with Ovalbumin] results in increased expression of CD44 mRNA] (PMID 29067999)
- [MYD88 gene mutant form affects the susceptibility to [Antigens, Bacterial co-treated with Ovalbumin]] which affects the expression of CD48 mRNA (PMID 29067999)
- [Antigens, Bacterial co-treated with Ovalbumin] results in decreased expression of CD5 mRNA (PMID 29067999)
- [MYD88 gene mutant form affects the susceptibility to [Antigens, Bacterial co-treated with Ovalbumin]] which affects the expression of CD53 mRNA (PMID 29067999)
- [Antigens, Bacterial co-treated with Ovalbumin] results in decreased expression of CD55 mRNA (PMID 29067999)
- [MYD88 gene mutant form affects the susceptibility to [Antigens, Bacterial co-treated with Ovalbumin]] which affects the expression of CD55 mRNA (PMID 29067999)
- [Antigens, Bacterial co-treated with Ovalbumin] results in increased expression of CD69 mRNA (PMID 29067999)
- MYD88 gene mutant form affects the reaction [[Antigens, Bacterial co-treated with Ovalbumin] results in increased expression of CD69 mRNA] (PMID 29067999)
- [MYD88 gene mutant form affects the susceptibility to [Antigens, Bacterial co-treated with Ovalbumin]] which affects the expression of CD7 mRNA (PMID 29067999)
- [Antigens, Bacterial co-treated with Ovalbumin] results in decreased expression of CD79B mRNA (PMID 29067999)
- MYD88 gene mutant form affects the reaction [[Antigens, Bacterial co-treated with Ovalbumin] results in decreased expression of CD79B mRNA] (PMID 29067999)
- [Antigens, Bacterial co-treated with Ovalbumin] results in increased expression of CD80 mRNA (PMID 29067999)
- MYD88 gene mutant form affects the reaction [[Antigens, Bacterial co-treated with Ovalbumin] results in increased expression of CD80 mRNA] (PMID 29067999)
- [MYD88 gene mutant form affects the susceptibility to [Antigens, Bacterial co-treated with Ovalbumin]] which affects the expression of CD81 mRNA (PMID 29067999)
- [Antigens, Bacterial co-treated with Ovalbumin] results in increased expression of CD82 mRNA (PMID 29067999)
- [Antigens, Bacterial co-treated with Ovalbumin] results in increased expression of CD83 mRNA (PMID 29067999)
- MYD88 gene mutant form affects the reaction [[Antigens, Bacterial co-treated with Ovalbumin] results in increased expression of CD83 mRNA] (PMID 29067999)
- [Antigens, Bacterial co-treated with Ovalbumin] results in increased expression of CD86 mRNA (PMID 29067999)
- [Antigens, Bacterial co-treated with Ovalbumin] results in increased expression of CD99 mRNA (PMID 29067999)
- [Antigens, Bacterial co-treated with Ovalbumin] results in increased expression of CDKN1A mRNA (PMID 29067999)
- MYD88 gene mutant form affects the reaction [[Antigens, Bacterial co-treated with Ovalbumin] results in increased expression of CDKN1A mRNA] (PMID 29067999)
- [Antigens, Bacterial co-treated with Ovalbumin] results in increased expression of CEACAM1 mRNA (PMID 29067999)
- MYD88 gene mutant form affects the reaction [[Antigens, Bacterial co-treated with Ovalbumin] results in increased expression of CEACAM1 mRNA] (PMID 29067999)
- [Antigens, Bacterial co-treated with Ovalbumin] results in increased expression of CEBPB mRNA (PMID 29067999)
- MYD88 gene mutant form affects the reaction [[Antigens, Bacterial co-treated with Ovalbumin] results in increased expression of CEBPB mRNA] (PMID 29067999)
- [Antigens, Bacterial co-treated with Ovalbumin] results in increased expression of CFB mRNA (PMID 29067999)
- MYD88 gene mutant form affects the reaction [[Antigens, Bacterial co-treated with Ovalbumin] results in increased expression of CFB mRNA] (PMID 29067999)
- [MYD88 gene mutant form affects the susceptibility to [Antigens, Bacterial co-treated with Ovalbumin]] which affects the expression of CFD mRNA (PMID 29067999)
- [MYD88 gene mutant form affects the susceptibility to [Antigens, Bacterial co-treated with Ovalbumin]] which affects the expression of CFP mRNA (PMID 29067999)
- [MYD88 gene mutant form affects the susceptibility to [Antigens, Bacterial co-treated with Ovalbumin]] which affects the expression of CIITA mRNA (PMID 29067999)
- [Antigens, Bacterial co-treated with Ovalbumin] results in increased expression of CISH mRNA (PMID 29067999)
- MYD88 gene mutant form affects the reaction [[Antigens, Bacterial co-treated with Ovalbumin] results in increased expression of CISH mRNA] (PMID 29067999)
- [Antigens, Bacterial co-treated with Ovalbumin] results in increased expression of CLEC4E mRNA (PMID 29067999)
- MYD88 gene mutant form affects the reaction [[Antigens, Bacterial co-treated with Ovalbumin] results in increased expression of CLEC4E mRNA] (PMID 29067999)
- [Antigens, Bacterial co-treated with Ovalbumin] results in increased expression of CLEC5A mRNA (PMID 29067999)
- MYD88 gene mutant form affects the reaction [[Antigens, Bacterial co-treated with Ovalbumin] results in increased expression of CLEC5A mRNA] (PMID 29067999)
- [Antigens, Bacterial co-treated with Ovalbumin] results in increased expression of CLU mRNA (PMID 29067999)
- MYD88 gene mutant form affects the reaction [[Antigens, Bacterial co-treated with Ovalbumin] results in increased expression of CLU mRNA] (PMID 29067999)
- [MYD88 gene mutant form affects the susceptibility to [Antigens, Bacterial co-treated with Ovalbumin]] which affects the expression of CR2 mRNA (PMID 29067999)
- [Antigens, Bacterial co-treated with Ovalbumin] results in increased expression of CRLF2 mRNA (PMID 29067999)
- MYD88 gene mutant form affects the reaction [[Antigens, Bacterial co-treated with Ovalbumin] results in increased expression of CRLF2 mRNA] (PMID 29067999)
- [Antigens, Bacterial co-treated with Ovalbumin] results in increased expression of CSF1 mRNA (PMID 29067999)
- MYD88 gene mutant form affects the reaction [[Antigens, Bacterial co-treated with Ovalbumin] results in increased expression of CSF1 mRNA] (PMID 29067999)
- [Antigens, Bacterial co-treated with Ovalbumin] results in increased expression of CSF2 mRNA (PMID 29067999)
- MYD88 gene mutant form inhibits the reaction [[Antigens, Bacterial co-treated with Ovalbumin] results in increased expression of CSF2 mRNA] (PMID 29067999)
- [Antigens, Bacterial co-treated with Ovalbumin] results in increased expression of CSF2RB mRNA (PMID 29067999)
- MYD88 gene mutant form affects the reaction [[Antigens, Bacterial co-treated with Ovalbumin] results in increased expression of CSF2RB mRNA] (PMID 29067999)
- [Antigens, Bacterial co-treated with Ovalbumin] results in increased expression of CSF3R mRNA (PMID 29067999)
- MYD88 gene mutant form affects the reaction [[Antigens, Bacterial co-treated with Ovalbumin] results in increased expression of CSF3R mRNA] (PMID 29067999)
- [Antigens, Bacterial co-treated with Ovalbumin] results in increased expression of CTLA4 mRNA (PMID 29067999)
- [MYD88 gene mutant form affects the susceptibility to [Antigens, Bacterial co-treated with Ovalbumin]] which affects the expression of CTNNB1 mRNA (PMID 29067999)
- [MYD88 gene mutant form affects the susceptibility to [Antigens, Bacterial co-treated with Ovalbumin]] which affects the expression of CTSC mRNA (PMID 29067999)
- [MYD88 gene mutant form affects the susceptibility to [Antigens, Bacterial co-treated with Ovalbumin]] which affects the expression of CX3CL1 mRNA (PMID 29067999)
- [Antigens, Bacterial co-treated with Ovalbumin] results in decreased expression of CX3CR1 mRNA (PMID 29067999)
- MYD88 gene mutant form affects the reaction [[Antigens, Bacterial co-treated with Ovalbumin] results in decreased expression of CX3CR1 mRNA] (PMID 29067999)
- [Antigens, Bacterial co-treated with Ovalbumin] results in increased expression of CXCL1 mRNA (PMID 29067999)
- MYD88 gene mutant form affects the reaction [[Antigens, Bacterial co-treated with Ovalbumin] results in increased expression of CXCL1 mRNA] (PMID 29067999)
- [Antigens, Bacterial co-treated with Ovalbumin] results in increased expression of CXCL10 mRNA (PMID 29067999)
- [Antigens, Bacterial co-treated with Ovalbumin] results in increased expression of CXCL11 mRNA (PMID 29067999)
- [Antigens, Bacterial co-treated with Ovalbumin] results in decreased expression of CXCL12 mRNA (PMID 29067999)
- [Antigens, Bacterial co-treated with Ovalbumin] results in increased expression of CXCL13 mRNA (PMID 29067999)
- MYD88 gene mutant form affects the reaction [[Antigens, Bacterial co-treated with Ovalbumin] results in increased expression of CXCL13 mRNA] (PMID 29067999)
- [Antigens, Bacterial co-treated with Ovalbumin] results in decreased expression of CXCL15 mRNA (PMID 29067999)
- [Antigens, Bacterial co-treated with Ovalbumin] results in increased expression of CXCL3 mRNA (PMID 29067999)
- MYD88 gene mutant form affects the reaction [[Antigens, Bacterial co-treated with Ovalbumin] results in increased expression of CXCL3 mRNA] (PMID 29067999)
- [Antigens, Bacterial co-treated with Ovalbumin] results in increased expression of CXCL9 mRNA (PMID 29067999)
- MYD88 gene mutant form affects the reaction [[Antigens, Bacterial co-treated with Ovalbumin] results in increased expression of CXCL9 mRNA] (PMID 29067999)
- [Antigens, Bacterial co-treated with Ovalbumin] results in increased expression of CXCR1 mRNA (PMID 29067999)
- MYD88 gene mutant form affects the reaction [[Antigens, Bacterial co-treated with Ovalbumin] results in increased expression of CXCR1 mRNA] (PMID 29067999)
- [Antigens, Bacterial co-treated with Ovalbumin] results in increased expression of CXCR2 mRNA (PMID 29067999)
- MYD88 gene mutant form affects the reaction [[Antigens, Bacterial co-treated with Ovalbumin] results in increased expression of CXCR2 mRNA] (PMID 29067999)
- [Antigens, Bacterial co-treated with Ovalbumin] results in decreased expression of CXCR3 mRNA (PMID 29067999)
- MYD88 gene mutant form affects the reaction [[Antigens, Bacterial co-treated with Ovalbumin] results in decreased expression of CXCR3 mRNA] (PMID 29067999)
- [MYD88 gene mutant form affects the susceptibility to [Antigens, Bacterial co-treated with Ovalbumin]] which affects the expression of CXCR4 mRNA (PMID 29067999)
- [MYD88 gene mutant form affects the susceptibility to [Antigens, Bacterial co-treated with Ovalbumin]] which affects the expression of CXCR5 mRNA (PMID 29067999)
- [Antigens, Bacterial co-treated with Ovalbumin] results in decreased expression of CXCR6 mRNA (PMID 29067999)
- MYD88 gene mutant form affects the reaction [[Antigens, Bacterial co-treated with Ovalbumin] results in decreased expression of CXCR6 mRNA] (PMID 29067999)
- [MYD88 gene mutant form affects the susceptibility to [Antigens, Bacterial co-treated with Ovalbumin]] which affects the expression of CYBB mRNA (PMID 29067999)
- [Antigens, Bacterial co-treated with Ovalbumin] results in decreased expression of DPP4 mRNA (PMID 29067999)
- MYD88 gene mutant form affects the reaction [[Antigens, Bacterial co-treated with Ovalbumin] results in decreased expression of DPP4 mRNA] (PMID 29067999)
- [Antigens, Bacterial co-treated with Ovalbumin] results in increased expression of EBI3 mRNA (PMID 29067999)
- MYD88 gene mutant form affects the reaction [[Antigens, Bacterial co-treated with Ovalbumin] results in increased expression of EBI3 mRNA] (PMID 29067999)
- [Antigens, Bacterial co-treated with Ovalbumin] results in increased expression of ENTPD1 mRNA (PMID 29067999)
- [MYD88 gene mutant form affects the susceptibility to [Antigens, Bacterial co-treated with Ovalbumin]] which affects the expression of ENTPD1 mRNA (PMID 29067999)
- [MYD88 gene mutant form affects the susceptibility to [Antigens, Bacterial co-treated with Ovalbumin]] which affects the expression of EOMES mRNA (PMID 29067999)
- [MYD88 gene mutant form affects the susceptibility to [Antigens, Bacterial co-treated with Ovalbumin]] which affects the expression of FADD mRNA (PMID 29067999)
- [Antigens, Bacterial co-treated with Ovalbumin] results in increased expression of FAS mRNA (PMID 29067999)
- MYD88 gene mutant form affects the reaction [[Antigens, Bacterial co-treated with Ovalbumin] results in increased expression of FAS mRNA] (PMID 29067999)
- [Antigens, Bacterial co-treated with Ovalbumin] results in increased expression of FCER1G mRNA (PMID 29067999)
- MYD88 gene mutant form affects the reaction [[Antigens, Bacterial co-treated with Ovalbumin] results in increased expression of FCER1G mRNA] (PMID 29067999)
- [MYD88 gene mutant form affects the susceptibility to [Antigens, Bacterial co-treated with Ovalbumin]] which affects the expression of FCGR1 mRNA (PMID 29067999)
- [Antigens, Bacterial co-treated with Ovalbumin] results in increased expression of FCGR2B mRNA (PMID 29067999)
